Cflar: innate immunity interactions
Curated in InnateDB. Organism: Mus musculus.

- Cflar interacts with Hdac1 (physical association; Cflar dna). chromatin immunoprecipitation assay, splenocyte, PMID 21346255
- Hdac3 interacts with Cflar (physical association; Cflar dna). chromatin immunoprecipitation assay, splenocyte, PMID 21346255
- Nlrp3 interacts with Cflar (physical association). anti bait coimmunoprecipitation, macrophage, bone marrow, PMID 24270411